One subsystem of Chang2011_MetabolicNetworkReconstruction_ChlamydomonasReinhardtii (BioModels MODEL1106200000), a genome-scale metabolic model of Chlamydomonas reinhardtii: 7 reactions and 20 genes.

1. glucose-1-phosphate adenylyltransferase (chloroplast), EC 2.7.7.27
   ATP + D-Glucose 1-phosphate → ADPglucose + Diphosphate  (chloroplast)
   Genes: CRv4_Au5.s13.g4425.t1 and CRv4_Au5.s3.g10912.t1

2. starch synthase (300 glc units) (chloroplast)
   300 ADPglucose + H2O → 300 ADP + 300 H+ + starch n=300 repeat units (80 repeat units amylose, 220 repeat units amylopectin, corresponds to maize starch)  (chloroplast)
   Genes: (CRv4_Au5.s6.g13196.t1 and CRv4_Au5.s12.g3500.t1) or (CRv4_Au5.s6.g13196.t1 and CRv4_Au5.s3.g10852.t1) or (CRv4_Au5.s6.g13196.t1 and CRv4_Au5.s16.g6375.t1) or (CRv4_Au5.s6.g13196.t1 and CRv4_Au5.s16.g6335.t1) or (CRv4_Au5.s6.g13196.t1 and CRv4_Au5.s6.g13040.t1) or (CRv4_Au5.s6.g12799.t1 and CRv4_Au5.s12.g3500.t1) or (CRv4_Au5.s6.g12799.t1 and CRv4_Au5.s3.g10852.t1) or (CRv4_Au5.s6.g12799.t1 and CRv4_Au5.s16.g6375.t1) or (CRv4_Au5.s6.g12799.t1 and CRv4_Au5.s16.g6335.t1) or (CRv4_Au5.s6.g12799.t1 and CRv4_Au5.s6.g13040.t1) or (CRv4_Au5.s10.g535.t1 and CRv4_Au5.s12.g3500.t1) or (CRv4_Au5.s10.g535.t1 and CRv4_Au5.s3.g10852.t1) or (CRv4_Au5.s10.g535.t1 and CRv4_Au5.s16.g6375.t1) or (CRv4_Au5.s10.g535.t1 and CRv4_Au5.s16.g6335.t1) or (CRv4_Au5.s10.g535.t1 and CRv4_Au5.s6.g13040.t1)

3. degradation of starch300 by phosphorylase, amylase, dextrinase, maltase (chloroplast), 1:5 glc-A:g1p (dark-dep rxn)
   49 H2O + 250 Phosphate + starch n=300 repeat units (80 repeat units amylose, 220 repeat units amylopectin, corresponds to maize starch) → 250 D-Glucose 1-phosphate + 50 alpha-D-glucose  (chloroplast)
   Genes: CRv4_Au5.s3.g11038.t1 and (CRv4_Au5.s7.g14176.t1 or CRv4_Au5.s12.g4108.t1) and (CRv4_Au5.s11.g2607.t1 or CRv4_Au5.s19.g8150.t1) and (CRv4_Au5.s8.g15170.t1 or CRv4_Au5.s8.g14714.t1 or CRv4_Au5.s8.g15154.t1) and (CRv4_Au5.s6.g13538.t1 or CRv4_Au5.s6.g12805.t1)

4. degradation of starch300 by phosphorylase, amylase, dextrinase, maltase (chloroplast), 1:5 glc-B:g1p (dark-dep rxn)
   49 H2O + 250 Phosphate + starch n=300 repeat units (80 repeat units amylose, 220 repeat units amylopectin, corresponds to maize starch) → 250 D-Glucose 1-phosphate + 50 beta-D-glucose  (chloroplast)
   Genes: CRv4_Au5.s3.g11038.t1 and (CRv4_Au5.s7.g14176.t1 or CRv4_Au5.s12.g4108.t1) and (CRv4_Au5.s11.g2607.t1 or CRv4_Au5.s19.g8150.t1) and (CRv4_Au5.s8.g15170.t1 or CRv4_Au5.s8.g14714.t1 or CRv4_Au5.s8.g15154.t1) and (CRv4_Au5.s6.g13538.t1 or CRv4_Au5.s6.g12805.t1)

5. degradation of starch300 by phosphorylase, amylase, dextrinase, maltase (chloroplast), 1:3 glc-A:g1p (light-dep rxn)
   74 H2O + 225 Phosphate + starch n=300 repeat units (80 repeat units amylose, 220 repeat units amylopectin, corresponds to maize starch) → 225 D-Glucose 1-phosphate + 75 alpha-D-glucose  (chloroplast)
   Genes: CRv4_Au5.s3.g11038.t1 and (CRv4_Au5.s7.g14176.t1 or CRv4_Au5.s12.g4108.t1) and (CRv4_Au5.s11.g2607.t1 or CRv4_Au5.s19.g8150.t1) and (CRv4_Au5.s8.g15170.t1 or CRv4_Au5.s8.g14714.t1 or CRv4_Au5.s8.g15154.t1) and (CRv4_Au5.s6.g13538.t1 or CRv4_Au5.s6.g12805.t1)

6. degradation of starch300 by phosphorylase, amylase, dextrinase, maltase (chloroplast), 1:3 glc-B:g1p (light-dep rxn)
   74 H2O + 225 Phosphate + starch n=300 repeat units (80 repeat units amylose, 220 repeat units amylopectin, corresponds to maize starch) → 225 D-Glucose 1-phosphate + 75 beta-D-glucose  (chloroplast)
   Genes: CRv4_Au5.s3.g11038.t1 and (CRv4_Au5.s7.g14176.t1 or CRv4_Au5.s12.g4108.t1) and (CRv4_Au5.s11.g2607.t1 or CRv4_Au5.s19.g8150.t1) and (CRv4_Au5.s8.g15170.t1 or CRv4_Au5.s8.g14714.t1 or CRv4_Au5.s8.g15154.t1) and (CRv4_Au5.s6.g13538.t1 or CRv4_Au5.s6.g12805.t1)

Boundary reactions, chloroplast, enters the system: starch n=300 repeat units (80 repeat units amylose, 220 repeat units amylopectin, corresponds to maize starch).

Subsystem: Starch metabolism